HMG1 (Saccharomyces cerevisiae): relations recorded in KEGG
The pairs below are inferred automatically from reactions and complexes. Any citations are for those, not for the pair itself.

HMG1 catalyses a step that follows the step catalysed by HEM1; LAG1.
HMG1 catalyses a step that precedes the step catalysed by HEM1.